Secondary Metabolite Biosynthesis (part 1 of 2)

ModelSEED biochemistry holds 4437 reactions in this class.

Narrower classes: (3E)-4,8-dimethylnona-1,3,7-triene biosynthesis; (S)-reticuline biosynthesis; 3-hydroxy-4-methyl-anthranilate biosynthesis; Abscisic Acid Biosynthesis; Alkaloid Biosynthesis; Anthocyanin Biosynthesis; Antibiotic Biosynthesis; Apocarotenoid Biosynthesis; Aurachin Biosynthesis; Aurone Biosynthesis; Autoinducer Biosynthesis; Bergamotene Biosynthesis; Betalaine Alkaloid Biosynthesis; C30 Carotenoid Biosynthesis; C40 Carotenoid Biosynthesis; C50 Carotenoid Biosynthesis; Caffeine Biosynthesis; Camphor Biosynthesis; Carotenoid Biosynthesis; Chalcone Biosynthesis; Cinnamate Biosynthesis; Coumarin Biosynthesis; Coumarin Phytoalexin Biosynthesis; Cyanogenic Glucoside Biosynthesis; Cyclitol Biosynthesis; Cyclopeptide Biosynthesis; Diterpenoid Biosynthesis; Divinyl Ether Biosynthesis; Ellagitannin Biosynthesis; Ergothioneine Biosynthesis; Fatty Acid Derivative Biosynthesis; Flavanone Biosynthesis; Flavone Biosynthesis; Flavonoid Biosynthesis; Flavonoid Phytoalexin Biosynthesis; Flavonol Biosynthesis; Gallotannin Biosynthesis; Geranylgeranyl Diphosphate Biosynthesis; Gibberellin and Gibberellin Precursor Biosynthesis; Glucosinolate Biosynthesis; Hemiterpene Biosynthesis; Hydrolyzable Tannin Biosynthesis; Indole Alkaloid Biosynthesis; Indole Phytoalexin Biosynthesis; Insecticide Biosynthesis; Isoflavonoid Biosynthesis; Isoflavonoid Phytoalexin Biosynthesis; Isopentenyl Diphosphate Biosynthesis; Isoquinoline and Benzylisoquinoline Alkaloid Biosynthesis; Isorenieratene Biosynthesis; juvenile hormone III biosynthesis; Kanosamine Biosynthesis; Leucoanthocyanidin (flavan-3,4-diols) Biosynthesis; Lignan Biosynthesis; Lignin Biosynthesis; Linalool Biosynthesis; Lipopeptide Biosynthesis; Lycopene Biosynthesis; Macrolide Antibiotic Biosynthesis; Methylerythritol Phosphate Pathways; Mevalonate Pathways; Monoterpenoid Biosynthesis; Nitrogen-Containing Glucoside Biosynthesis; Nitrogen-Containing Secondary Compound Biosynthesis; Non protein Amino Acid Biosynthesis; Norlignan Biosynthesis; Paromamine Biosynthesis; Phenylpropanoid Derivative Biosynthesis; Phytate Biosynthesis; Phytoalexin Biosynthesis; Phytyl Diphosphate Biosynthesis; Pinitol Biosynthesis; Polyketide Biosynthesis; Polyterpenoid Biosynthesis; Prenylflavonoid Biosynthesis; Proanthocyanidin Biosynthesis; Purine Alkaloid Biosynthesis; Pyrrolidine, Piperidine and Pyridine Alkaloid Biosynthesis; Pyrrolizidine Alkaloid Biosynthesis; Quinoline Alkaloid Biosynthesis; Quinolizidine Alkaloid Biosynthesis; Quinone Secondary Metabolite Biosynthesis; Resin Acid Biosynthesis; Rosmarinate Biosynthesis; Rotenoid Biosynthesis; Sesquiterpene Lactone Biosynthesis; Sesquiterpenoid Biosynthesis; Sesterterpenoid Biosynthesis; Siderophore Biosynthesis; Sorbitol Biosynthesis; Stilbene Biosynthesis; Stilbene Phytoalexin Biosynthesis; Sugar Alcohol Biosynthesis; Sugar Derivative Biosynthesis; Sulfur-Containing Secondary Compound Biosynthesis; Taurine Biosynthesis; Terpenoid Alkaloid Biosynthesis; Terpenoid Biosynthesis; Terpenoid Phytoalexin Biosynthesis; Terpenophenolic Biosynthesis; Tetraterpenoid Biosynthesis; Triterpenoid Biosynthesis; Tropane Alkaloid Biosynthesis; Vanillin Biosynthesis; Xanthone Biosynthesis; Yatein Biosynthesis

Pathways whose reactions all fall in this class (821):
- α-amyrin biosynthesis (1 reactions)
- α-cyclopiazonate biosynthesis (4 reactions)
- α-cyclopiazonate detoxification (1 reactions)
- α-solanine/α-chaconine biosynthesis (9 reactions)
- β-carotene biosynthesis (2 reactions)
- β-carotene biosynthesis (engineered) (8 reactions)
- β-caryophyllene biosynthesis (3 reactions)
- β-cubebene biosynthesis (1 reactions)
- β-pyrazole-1-ylalanine biosynthesis (7 reactions)
- δ-carotene biosynthesis (1 reactions)
- δ-guaiene biosynthesis (2 reactions)
- γ-coniciene and coniine biosynthesis (8 reactions)
- (+)-camphor biosynthesis (3 reactions)
- (+)-pisatin biosynthesis (8 reactions)
- (+)-secoisolariciresinol diglucoside biosynthesis (2 reactions)
- (-)-4'-demethyl-epipodophyllotoxin biosynthesis (3 reactions)
- (-)-camphor biosynthesis (4 reactions)
- (-)-glycinol biosynthesis (8 reactions)
- (-)-maackiain biosynthesis (12 reactions)
- (-)-medicarpin biosynthesis (5 reactions)
- (-)-microperfuranone biosynthesis (1 reactions)
- (1'S,5'S)-averufin biosynthesis (13 reactions)
- (2S,3E)-2-amino-4-methoxy-but-3-enoate biosynthesis (10 reactions)
- (3E)-4,8-dimethylnona-1,3,7-triene biosynthesis I (5 reactions)
- (3E)-4,8-dimethylnona-1,3,7-triene biosynthesis II (2 reactions)
- (3R)-linalool biosynthesis (3 reactions)
- (3S)-linalool biosynthesis (2 reactions)
- (4R)-carvone biosynthesis (4 reactions)
- (4S)-carvone biosynthesis (4 reactions)
- (5R)-carbapenem carboxylate biosynthesis (7 reactions)
- (E,E)-4,8,12-trimethyltrideca-1,3,7,11-tetraene biosynthesis (3 reactions)
- (R)-canadine biosynthesis (2 reactions)
- (S)-reticuline biosynthesis I (13 reactions)
- (S)-reticuline biosynthesis II (8 reactions)
- (Z)-butanethial-S-oxide biosynthesis (3 reactions)
- (Z)-phenylmethanethial S-oxide biosynthesis (6 reactions)
- 1,3,5-trimethoxybenzene biosynthesis (3 reactions)
- 12-epi-fischerindole biosynthesis (5 reactions)
- 12-epi-hapalindole biosynthesis (4 reactions)
- 1D-myo-inositol hexakisphosphate biosynthesis I (from Ins(1,4,5)P3) (5 reactions)
- 1D-myo-inositol hexakisphosphate biosynthesis II (mammalian) (5 reactions)
- 1D-myo-inositol hexakisphosphate biosynthesis III (Spirodela polyrrhiza) (8 reactions)
- 1D-myo-inositol hexakisphosphate biosynthesis IV (Dictyostelium) (8 reactions)
- 1D-myo-inositol hexakisphosphate biosynthesis V (from Ins(1,3,4)P3) (5 reactions)
- 2α,7β-dihydroxylation of taxusin (5 reactions)
- 2'-deoxymugineic acid phytosiderophore biosynthesis (6 reactions)
- 2,2'-dihydroxyketocarotenoids biosynthesis (6 reactions)
- 2,3-cis-flavanols biosynthesis (6 reactions)
- 2,3-dihydroxybenzoate biosynthesis (4 reactions)
- 2,3-trans-flavanols biosynthesis (3 reactions)
- 2-amino-3-hydroxycyclopent-2-enone biosynthesis (4 reactions)
- 2-aminoethylphosphonate biosynthesis (3 reactions)
- 2-heptyl-3-hydroxy-4(1H)-quinolone biosynthesis (8 reactions)
- 2-hydroxyparaconate and itatartarate biosynthesis (2 reactions)
- 2-hydroxyphenazine biosynthesis (4 reactions)
- 2-methylisoborneol biosynthesis (2 reactions)
- 2-methylketone biosynthesis (6 reactions)
- 2-O-acetyl-3-O-trans-coutarate biosynthesis (2 reactions)
- 3β-hydroxysesquiterpene lactone biosynthesis (3 reactions)
- 3,4-dihydroxymandelonitrile β-D-glucose biosynthesis (1 reactions)
- 3,5-dimethoxytoluene biosynthesis (2 reactions)
- 3-[(E)-2-isocyanoethenyl]-1H-indole biosynthesis (2 reactions)
- 3-amino-4,7-dihydroxy-coumarin biosynthesis (5 reactions)
- 3-amino-5-hydroxybenzoate biosynthesis (8 reactions)
- 3-carene biosynthesis (1 reactions)
- 3-dimethylallyl-4-hydroxybenzoate biosynthesis (4 reactions)
- 3-hydroxy-4-methyl-anthranilate biosynthesis I (8 reactions)
- 3-hydroxy-4-methyl-anthranilate biosynthesis II (7 reactions)
- 3-hydroxyquinaldate biosynthesis (8 reactions)
- 3-methylarginine biosynthesis (4 reactions)
- 3-methylthiopropanoate biosynthesis (1 reactions)
- 3-phosphoinositide biosynthesis (9 reactions)
- 4'-methoxyviridicatin biosynthesis (4 reactions)
- 4,4'-diapolycopenedioate biosynthesis (9 reactions)
- 4-aminobenzoate biosynthesis (3 reactions)
- 4-hydroxy-2(1H)-quinolone biosynthesis (5 reactions)
- 4-hydroxycoumarin and dicoumarol biosynthesis (3 reactions)
- 4-hydroxyphenylpyruvate biosynthesis (1 reactions)
- 5-N-acetylardeemin biosynthesis (3 reactions)
- 6'-dechloromelleolide F biosynthesis (5 reactions)
- 6'-deoxychalcone metabolism (6 reactions)
- 6,7,4'-trihydroxyisoflavone biosynthesis (5 reactions)
- 6-gingerol analog biosynthesis (engineered) (6 reactions)
- 6-gingerol biosynthesis (1 reactions)
- 6-methoxymellein biosynthesis (3 reactions)
- 6-methoxypodophyllotoxin biosynthesis (6 reactions)
- 6-methylpretetramide biosynthesis (8 reactions)
- 8-O-methylfusarubin biosynthesis (13 reactions)
- 9-lipoxygenase and 9-allene oxide synthase pathway (5 reactions)
- 9-lipoxygenase and 9-hydroperoxide lyase pathway (6 reactions)
- A series fagopyritols biosynthesis (4 reactions)
- abietic acid biosynthesis (12 reactions)
- abscisic acid biosynthesis (5 reactions)
- abscisic acid biosynthesis shunt (6 reactions)
- acacetin biosynthesis (1 reactions)
- acetaldehyde biosynthesis II (1 reactions)
- acetylaszonalenin biosynthesis (3 reactions)
- achromobactin biosynthesis (8 reactions)
- acinetobactin biosynthesis (9 reactions)
- acinetoferrin biosynthesis (4 reactions)
- aclacinomycin biosynthesis (13 reactions)
- acridone alkaloid biosynthesis (4 reactions)
- actinomycin D biosynthesis (5 reactions)
- actinorhodin biosynthesis (14 reactions)
- acylated cyanidin galactoside biosynthesis (6 reactions)
- adlupulone and adhumulone biosynthesis (6 reactions)
- aerobactin biosynthesis (6 reactions)
- aflatoxins B1 and G1 biosynthesis (4 reactions)
- aflatoxins B2 and G2 biosynthesis (6 reactions)
- aflatrem biosynthesis (3 reactions)
- afrormosin conjugates interconversion (5 reactions)
- ajmaline and sarpagine biosynthesis (31 reactions)
- albaflavenone biosynthesis (5 reactions)
- alcaligin biosynthesis (6 reactions)
- aliphatic glucosinolate biosynthesis, side chain elongation cycle (30 reactions)
- alizarin biosynthesis (2 reactions)
- all-trans-farnesol biosynthesis (4 reactions)
- alliin metabolism (12 reactions)
- aloesone biosynthesis I (1 reactions)
- aloesone biosynthesis II (8 reactions)
- amaranthin biosynthesis (6 reactions)
- Amaryllidacea alkaloids biosynthesis (26 reactions)
- anditomin biosynthesis (15 reactions)
- anguibactin biosynthesis (8 reactions)
- anthocyanidin 3-malylglucoside biosynthesis (acyl-glucose dependent) (3 reactions)
- anthocyanidin acylglucoside and acylsambubioside biosynthesis (10 reactions)
- anthocyanidin modification (Arabidopsis) (10 reactions)
- anthocyanidin sambubioside biosynthesis (5 reactions)
- anthocyanidin sophoroside metabolism (6 reactions)
- anthocyanin biosynthesis (4 reactions)
- anthocyanin biosynthesis (delphinidin 3-O-glucoside) (3 reactions)
- anthocyanin biosynthesis (pelargonidin 3-O-glucoside) (5 reactions)
- apicidin biosynthesis (10 reactions)
- apicidin F biosynthesis (10 reactions)
- apigenin glycosides biosynthesis (6 reactions)
- apigeninidin 5-O-glucoside biosynthesis (3 reactions)
- arabidopyrone biosynthesis (11 reactions)
- arctigenin and isoarctigenin biosynthesis (2 reactions)
- arginomycin biosynthesis (9 reactions)
- aromatic polyketides biosynthesis (3 reactions)
- artemisinin biosynthesis (13 reactions)
- asperlicin E biosynthesis (3 reactions)
- aspyridone A biosynthesis (4 reactions)
- astaxanthin biosynthesis (bacteria, fungi, algae) (19 reactions)
- astaxanthin biosynthesis (flowering plants) (10 reactions)
- astaxanthin dirhamnoside biosynthesis (1 reactions)
- asterrate biosynthesis (3 reactions)
- atromentin biosynthesis (2 reactions)
- aucuparin biosynthesis (4 reactions)
- aurachin A, B, C and D biosynthesis (11 reactions)
- aurachin RE biosynthesis (5 reactions)
- aureobasidin A biosynthesis (10 reactions)
- aurofusarin biosynthesis (12 reactions)
- aurone biosynthesis (17 reactions)
- autoinducer AI-1 biosynthesis (1 reactions)
- autoinducer AI-2 biosynthesis I (5 reactions)
- autoinducer AI-2 biosynthesis II (Vibrio) (6 reactions)
- autoinducer CAI-1 biosynthesis (3 reactions)
- avenacin A-1 biosynthesis (7 reactions)
- avenacin A-2 biosynthesis (1 reactions)
- avenacin biosynthesis, initial reactions (2 reactions)
- B series fagopyritols biosynthesis (4 reactions)
- bacillibactin biosynthesis (13 reactions)
- bacilysin biosynthesis (10 reactions)
- bacimethrin and bacimethrin pyrophosphate biosynthesis (4 reactions)
- bacterioruberin biosynthesis (6 reactions)
- baicalein metabolism (6 reactions)
- barbaloin biosynthesis (5 reactions)
- baruol biosynthesis (1 reactions)
- bassianin and desmethylbassianin biosynthesis (6 reactions)
- baumannoferrin biosynthesis (11 reactions)
- benzoate degradation II (aerobic and anaerobic) (1 reactions)
- benzoyl-β-D-glucopyranose biosynthesis (2 reactions)
- benzoyl-CoA biosynthesis (3 reactions)
- berberine biosynthesis (5 reactions)
- bergamotene biosynthesis I (1 reactions)
- bergamotene biosynthesis II (3 reactions)
- beta-carboline biosynthesis (8 reactions)
- betacyanin biosynthesis (13 reactions)
- betacyanin biosynthesis (via dopamine) (6 reactions)
- betalamic acid biosynthesis (4 reactions)
- betaxanthin biosynthesis (3 reactions)
- betaxanthin biosynthesis (via dopamine) (2 reactions)
- betaxanthin biosynthesis (via dopaxanthin) (6 reactions)
- betulinate biosynthesis (3 reactions)
- bikaverin biosynthesis (7 reactions)
- biochanin A conjugates interconversion (7 reactions)
- bisbenzylisoquinoline alkaloid biosynthesis (4 reactions)
- bisucaberin biosynthesis (6 reactions)
- bixin biosynthesis (5 reactions)
- blasticidin S biosynthesis (10 reactions)
- bornyl diphosphate biosynthesis (1 reactions)
- botrydial biosynthesis (2 reactions)
- botryococcenes and methylated squalene biosynthesis (9 reactions)
- brassicicene C biosynthesis (7 reactions)
- butirosin biosynthesis (7 reactions)
- C.p.450 monoglucoside biosynthesis (7 reactions)
- caffeine biosynthesis I (7 reactions)
- caffeine biosynthesis II (via paraxanthine) (7 reactions)
- caffeoylglucarate biosynthesis (3 reactions)
- calonectrin biosynthesis (10 reactions)
- calycosin 7-O-glucoside biosynthesis (1 reactions)
- calystegine biosynthesis (6 reactions)
- camalexin biosynthesis (16 reactions)
- camptothecin biosynthesis (6 reactions)
- canavanine biosynthesis (5 reactions)
- candicidin biosynthesis (8 reactions)
- cannabinoid biosynthesis (13 reactions)
- canthaxanthin biosynthesis (9 reactions)
- capsaicin biosynthesis (7 reactions)
- capsanthin and capsorubin biosynthesis (6 reactions)
- capsiconiate biosynthesis (5 reactions)
- capsidiol biosynthesis (9 reactions)
- carnosate bioynthesis (6 reactions)
- casbene biosynthesis (1 reactions)
- cephalosporin C biosynthesis (1 reactions)
- cephamycin C biosynthesis (4 reactions)
- chaetoglobosin A biosynthesis (9 reactions)
- chalcone 2'-O-glucoside biosynthesis (3 reactions)
- chanoclavine I aldehyde biosynthesis (5 reactions)
- chelerythrine biosynthesis (11 reactions)
- chlorobactene biosynthesis (2 reactions)
- chlorogenic acid biosynthesis I (10 reactions)
- chlorogenic acid biosynthesis II (7 reactions)
- chlorotetracycline biosynthesis (1 reactions)
- chrysin biosynthesis (1 reactions)
- chrysoeriol biosynthesis (1 reactions)
- chrysophanol biosynthesis (1 reactions)
- cichoriin interconversion (2 reactions)
- cinchona alkaloids biosynthesis (7 reactions)
- cinnamate esters biosynthesis (2 reactions)
- cis-calamenene related sesquiterpenoids biosynthesis (2 reactions)
- citreoisocoumarin and bikisocoumarin biosynthesis (4 reactions)
- clavulanate biosynthesis (8 reactions)
- cocaine biosynthesis (9 reactions)
- coelimycin P1 biosynthesis (11 reactions)
- colchicine biosynthesis (8 reactions)
- colupulone and cohumulone biosynthesis (7 reactions)
- coniferin metabolism (4 reactions)
- coniferyl alcohol 9-methyl ester biosynthesis (1 reactions)
- cornusiin E biosynthesis (4 reactions)
- costunolide biosynthesis (10 reactions)
- coumarin biosynthesis (via 2-coumarate) (7 reactions)
- coumarin metabolism (to melilotic acid) (3 reactions)
- coumarins biosynthesis (engineered) (12 reactions)
- coumestrol biosynthesis (8 reactions)
- crocetin biosynthesis (7 reactions)
- crocetin esters biosynthesis (12 reactions)
- curcumene biosynthesis (3 reactions)
- curcumin glucoside biosynthesis (14 reactions)
- curcuminoid biosynthesis (10 reactions)
- cyanidin 3,7-diglucoside polyacylation biosynthesis (3 reactions)
- cyanidin diglucoside biosynthesis (acyl-glucose dependent) (8 reactions)
- cyanidin dimalonylglucoside biosynthesis (2 reactions)
- cyclooctatin biosynthesis (3 reactions)
- D-cycloserine biosynthesis (5 reactions)
- D-gluconate degradation (1 reactions)
- D-mannose degradation (1 reactions)
- D-myo-inositol (1,3,4)-trisphosphate biosynthesis (3 reactions)
- D-myo-inositol (1,4,5)-trisphosphate biosynthesis (6 reactions)
- D-myo-inositol (1,4,5)-trisphosphate degradation (3 reactions)
- D-myo-inositol (1,4,5,6)-tetrakisphosphate biosynthesis (4 reactions)
- D-myo-inositol (3,4,5,6)-tetrakisphosphate biosynthesis (4 reactions)
- D-myo-inositol-5-phosphate metabolism (4 reactions)
- D-sorbitol biosynthesis I (3 reactions)
- daidzein conjugates interconversion (7 reactions)
- dalcochinin biosynthesis (3 reactions)
- dalpatein and dalnigrein biosynthesis (4 reactions)
- dammara-20,24-diene biosynthesis (1 reactions)
- dapdiamides biosynthesis (13 reactions)
- daphnetin modification (4 reactions)
- daphnin interconversion (3 reactions)
- daunorubicin biosynthesis (19 reactions)
- deacetylcephalosporin C biosynthesis (3 reactions)
- decaprenoxanthin diglucoside biosynthesis (5 reactions)
- dechlorogriseofulvin biosynthesis (3 reactions)
- dehydroabietic acid biosynthesis (10 reactions)
- dehydrophos biosynthesis (10 reactions)
- dehydroscoulerine biosynthesis (3 reactions)
- delphinidin diglucoside biosynthesis (acyl-glucose dependent) (3 reactions)
- deoxynivalenol biosynthesis (6 reactions)
- des-methyl avenacin A-1 biosynthesis (3 reactions)
- desferrioxamine B biosynthesis (6 reactions)
- desferrioxamine E biosynthesis (6 reactions)
- dhurrin biosynthesis (14 reactions)
- diacylglyceryl-N,N,N-trimethylhomoserine biosynthesis (2 reactions)
- diadinoxanthin and diatoxanthin interconversion (2 reactions)
- diadinoxanthin and fucoxanthin biosynthesis (5 reactions)
- DIBOA-glucoside biosynthesis (19 reactions)
- dihydroconiferyl alcohol biosynthesis (2 reactions)
- DIMBOA-glucoside biosynthesis (2 reactions)
- diphyllin biosynthesis (2 reactions)
- diploterol and cycloartenol biosynthesis (5 reactions)
- diterpene phytoalexins precursors biosynthesis (12 reactions)
- divinyl ether biosynthesis I (4 reactions)
- divinyl ether biosynthesis II (2 reactions)
- dolabralexins biosynthesis (5 reactions)
- doxorubicin biosynthesis (1 reactions)
- dTDP-4-O-demethyl-β-L-noviose biosynthesis (3 reactions)
- dTDP-D-desosamine biosynthesis (6 reactions)
- dTDP-D-forosamine biosynthesis (10 reactions)
- dTDP-L-megosamine biosynthesis (8 reactions)
- dTDP-L-mycarose biosynthesis (9 reactions)
- dTDP-L-rhamnose biosynthesis (2 reactions)
- echinatin biosynthesis (7 reactions)
- echinenone and zeaxanthin biosynthesis (Synechocystis) (6 reactions)
- echinocandin B biosynthesis (11 reactions)
- echinomycin and triostin A biosynthesis (6 reactions)
- elloramycin biosynthesis (14 reactions)
- emetine biosynthesis (8 reactions)
- ent -kaurene biosynthesis II (2 reactions)
- ent-kaurene biosynthesis I (2 reactions)
- enterobactin biosynthesis (13 reactions)
- ephedrine biosynthesis (10 reactions)
- epoxypseudoisoeugenol-2-methylbutanoate biosynthesis (6 reactions)
- epoxysqualene biosynthesis (5 reactions)
- equisetin biosynthesis (3 reactions)
- ergotamine biosynthesis (11 reactions)
- ergothioneine biosynthesis I (bacteria) (7 reactions)
- ergothioneine biosynthesis II (fungi) (5 reactions)
- eriodictyol C-glucosylation (4 reactions)
- erythromycin A biosynthesis (6 reactions)
- erythromycin D biosynthesis (6 reactions)
- esculetin biosynthesis (2 reactions)
- esculetin modification (7 reactions)
- ethiin metabolism (7 reactions)
- eudesmol biosynthesis (3 reactions)
- eugenol and isoeugenol biosynthesis (3 reactions)
- eupatolitin 3-O-glucoside biosynthesis (12 reactions)
- farnesene biosynthesis (3 reactions)
- felinine and 3-methyl-3-sulfanylbutan-1-ol biosynthesis (5 reactions)
- fenchol biosynthesis I (6 reactions)
- fenchol biosynthesis II (3 reactions)
- fenchone biosynthesis (4 reactions)
- ferrichrome A biosynthesis (6 reactions)
- ferrichrome biosynthesis (2 reactions)
- ferulate and sinapate biosynthesis (7 reactions)
- flaviolin dimer and mompain biosynthesis (9 reactions)
- flavonoid biosynthesis (7 reactions)
- flavonoid biosynthesis (in equisetum) (16 reactions)
- flavonoid di-C-glucosylation (21 reactions)
- flavonol acylglucoside biosynthesis I-kaempferol derivatives (10 reactions)
- flavonol acylglucoside biosynthesis II-isorhamnetin derivatives (7 reactions)
- flavonol acylglucoside biosynthesis III-quercetin derivatives (8 reactions)
- flavonol biosynthesis (11 reactions)
- flexixanthin biosynthesis (5 reactions)
- fluoroacetate and fluorothreonine biosynthesis (6 reactions)
- formononetin biosynthesis (4 reactions)
- formononetin conjugates interconversion (7 reactions)
- fosfomycin biosynthesis (9 reactions)
- FR-900098 and FR-33289 antibiotics biosynthesis (10 reactions)
- free phenylpropanoid acid biosynthesis (6 reactions)
- fumigaclavine biosynthesis (8 reactions)
- fumiquinazoline D biosynthesis (5 reactions)
- fumitremorgin A biosynthesis (4 reactions)
- fumitremorgin C biosynthesis (7 reactions)
- furaneol and mesifurane biosynthesis (11 reactions)
- fusaric acid biosynthesis (5 reactions)
- fusaridione A biosynthesis (3 reactions)
- fusarin C biosynthesis (7 reactions)
- fusicoccin A biosynthesis (8 reactions)
- GA12 biosynthesis (12 reactions)
- gadusol biosynthesis (4 reactions)
- galactosylcyclitol biosynthesis (4 reactions)
- gallotannin biosynthesis (14 reactions)
- galloylated catechin biosynthesis (5 reactions)
- GDP-mycosamine biosynthesis (3 reactions)
- genistein conjugates interconversion (7 reactions)
- genistin gentiobioside biosynthesis (1 reactions)
- gentamicin biosynthesis (13 reactions)
- gentiodelphin biosynthesis (9 reactions)
- geodin biosynthesis (5 reactions)
- geosmin biosynthesis (3 reactions)
- geraniol and geranial biosynthesis (3 reactions)
- geranyl β-primeveroside biosynthesis (2 reactions)
- geranyl acetate biosynthesis (2 reactions)
- geranyl diphosphate biosynthesis (1 reactions)
- geranylgeranyl diphosphate biosynthesis (1 reactions)
- germacrene biosynthesis (5 reactions)
- Gibberellin biosynthesis (48 reactions)
- gibberellin biosynthesis I (non C-3, non C-13 hydroxylation) (5 reactions)
- gibberellin biosynthesis II (early C-3 hydroxylation) (6 reactions)
- gibberellin biosynthesis III (early C-13 hydroxylation) (7 reactions)
- gibberellin biosynthesis IV (Gibberella fujikuroi) (27 reactions)
- gibberellin biosynthesis V (3 reactions)
- ginsenosides biosynthesis (18 reactions)
- gliotoxin biosynthesis (9 reactions)
- gliotoxin inactivation (3 reactions)
- glucosinolate biosynthesis from dihomomethionine (21 reactions)
- glucosinolate biosynthesis from hexahomomethionine (14 reactions)
- glucosinolate biosynthesis from homomethionine (19 reactions)
- glucosinolate biosynthesis from pentahomomethionine (14 reactions)
- glucosinolate biosynthesis from phenylalanine (15 reactions)
- glucosinolate biosynthesis from tetrahomomethionine (14 reactions)
- glucosinolate biosynthesis from trihomomethionine (16 reactions)
- glucosinolate biosynthesis from tryptophan (21 reactions)
- glucosinolate biosynthesis from tyrosine (13 reactions)
- glyceollin biosynthesis (8 reactions)
- glycyrrhetinate biosynthesis (15 reactions)
- gossypetin metabolism (3 reactions)
- gossypol biosynthesis (11 reactions)
- gramicidin S biosynthesis (5 reactions)
- gramine biosynthesis (3 reactions)
- griseofulvin biosynthesis (9 reactions)
- grixazone biosynthesis (8 reactions)
- guadinomine B biosynthesis (12 reactions)
- hapalindole H biosynthesis (4 reactions)
- harzianum A and trichodermin biosynthesis (4 reactions)
- heliocides biosynthesis (18 reactions)
- hesperitin glycoside biosynthesis (5 reactions)